# 5alpha,9alpha,10beta-triacetoxytaxa-4(20),11-dien-2alpha,13alpha-diol, [reduced NADPH---hemoprotein reductase]:oxygen 7-oxidoreductase
KEGG reaction R13836

Equation
5alpha,9alpha,10beta-Triacetoxytaxa-4(20),11-dien-2alpha,13alpha-diol + [Reduced NADPH---hemoprotein reductase] + Oxygen <=> 5alpha,9alpha,10beta-Triacetoxytaxa-4(20),11-dien-2alpha,7beta,13alpha-triol + [Oxidized NADPH---hemoprotein reductase] + H2O

Substrate-product pairs
  C23270 / C23271 (RC01218)

Orthologs
  taxoid 7beta-hydroxylase (T7H, K21720)

References
  Liang F et al. Complete biosynthesis and production of paclitaxel in a plant host. Nat Chem Biol (2026) PMID:43073321
